Text mining of the figure suggests these Homo sapiens genes: ATF6, TRAF2, ATF4

Caption: Unfolded protein response (UPR) pathways in mammalian cells. Under non endoplasmic reticulum (ER) stress conditions, BIP (immunoglobulin binding protein) is bound to the ER stress transducers ATF6, IRE1 and PERK, repressing their activation. Following ER stress-induced UPR activation, BIP dissociates from ATF6, IRE1 and PERK, and the following events occur: ATF6 translocates to the Golgi apparatus where it is processed by site 1 protease (S1P) and S2P, resulting in the cleaved active transcription factor ATF6f; in contrast, IRE1 and PERK homodimerize and autophosphorylate, resulting in the generation of the transcription factors XBP-1s and ATF4, respectively. These transcription factors mainly up-regulate the adaptive UPR pathway and normalize ER function via activation of downstream pathways. ATF6f controls the up-regulation of genes encoding ER chaperones, as well as XBP-1, CHOP and ERAD components. XBP-1s is responsible for up-regulating ER chaperones, ERAD components, lipid biosynthesis and inflammatory response genes. ATF4 up-regulates genes involved in anti-oxidant responses and amino acid synthesis and transport. Activation of PERK can also lead to phosphorylation of NRF2, a transcription factor involved in anti-oxidant responses. Under long-term ER stress, the adaptive UPR pathway fails to rescue the cells, and the apoptotic UPR pathways, namely the IRE1–TRAF2–ASK1–JNK or the PERK–eIF-2α–ATF4–CHOP pathways, are induced. Abbreviations: ASK1, apoptosis signal-regulating kinase 1; ATF, activating transcription factor; ATF6f, activating transcription factor 6 fragment; CHOP, C/EBP-homologous protein; eIF-2α, eukaryotic translation initiation factor 2α; ER, endoplasmic reticulum; ERAD, ER-associated degradation; GADD34-PP1, complex of growth arrest and DNA damage-inducible protein 34 and the serine/threonine protein phosphatase 1; IRE1, inositol-requiring transmembrane kinase/endonuclease-1; JNK, c-Jun N-terminal kinase; P, phosphate; PERK, PKR-like ER kinase; NRF2, nuclear factor erythroid 2-related factor 2; TRAF2, tumor necrosis factor receptor-associated factor 2; UPR, unfolded protein response; XBP-1u, unspliced form of X-box binding protein 1; XBP-1s, spliced form of XBP-1.
Paper: Role of IRE1α/XBP-1 in Cystic Fibrosis Airway Inflammation. Carla M. P. Ribeiro, et al. Int J Mol Sci. 2017 Jan;18(1):118. PMC5297752, F1
Pathway figure: Unfolded protein response (UPR) pathways in mammalian cells
